Organisms with evidence: Homo sapiens, Arabidopsis thaliana, Escherichia coli str. K-12 substr. MG1655, Saccharomyces cerevisiae, Micrococcus luteus, Ectopseudomonas oleovorans, Candida albicans SC5314, Pseudomonas putida, Pseudomonas putida KT2440
Source: MetaCyc

Reaction steps:
1. a 2,3,4-saturated fatty acid + coenzyme A + ATP => a 2,3,4-saturated fatty acyl CoA + diphosphate + AMP (EC 6.2.1.-)
   enzyme: Long-chain-fatty-acid--CoA ligase ACSBG2 [Homo sapiens], encoded by ACSBG2 (UNQ2443/PRO5005)
   enzyme: fatty acid-CoA ligase [Homo sapiens], encoded by SLC27A2 (O14975); located in peroxisomal membrane, endoplasmic reticulum, peroxisomal lumen
   enzyme: long-chain acyl-CoA synthetase [Arabidopsis thaliana], encoded by LACS7 (At5g27600), LACS6 (At3g05970); located in peroxisome
   enzyme: Long-chain-fatty-acid--CoA ligase 5 [Homo sapiens], encoded by ACSL5 (UNQ633/PRO1250)
   enzyme: Long-chain-fatty-acid--CoA ligase ACSBG1 [Homo sapiens], encoded by ACSBG1 (Q96GR2)
   enzyme: fatty acid:CoA ligase (AMP-forming) [Homo sapiens], encoded by ACSL1 (P33121)
   enzyme: fatty acyl-CoA synthetase [Escherichia coli], encoded by fadD (b1805); cofactors: Mg2+; inhibited by thiocyanate, perchlorate; located in inner membrane (sensu Gram-negative Bacteria), cytosol
   enzyme: Long-chain-fatty-acid--CoA ligase 3 [Homo sapiens], encoded by ACSL3 (O95573)
   enzyme: Long-chain-fatty-acid--CoA ligase 6 [Homo sapiens], encoded by ACSL6 (Q9UKU0)
   enzyme: Long-chain-fatty-acid--CoA ligase 4 [Homo sapiens], encoded by ACSL4 (O60488)
   enzyme: short chain acyl-CoA synthetase [Escherichia coli], encoded by fadK (b1701); cofactors: Mg2+; located in inner membrane (sensu Gram-negative Bacteria), cytosol
   enzyme: 2,3,4-saturated fatty acyl-CoA ligase [Saccharomyces cerevisiae], encoded by FAA2 (YER015W); cofactors: Mg2+; located in peroxisomal membrane
2. a 2,3,4-saturated fatty acyl CoA + oxygen => a (2E)-2-enoyl-CoA + hydrogen peroxide (EC 1.3.3.6)
   enzyme: fatty-acyl coenzyme A oxidase [Saccharomyces cerevisiae], encoded by POX1 (YGL205W); located in peroxisome
   enzyme: acyl-CoA oxidase [Saccharomyces cerevisiae], encoded by POX1 (YGL205W); activated by oleate; located in peroxisome
   enzyme: acyl coA oxidase [Micrococcus luteus], encoded by Mlut_11700 (C5CBS9)
   enzyme: acyl-CoA oxidase [Arabidopsis thaliana], encoded by ACX4 (At3g51840), ACX2 (At5g65110), ACX1 (At4g16760)
   enzyme: branched chain fatty acyl-CoA oxidase [Homo sapiens], encoded by ACOX2 (Q99424); cofactors: FAD; located in peroxisome
   enzyme: acyl-coenzyme A oxidase [Homo sapiens], encoded by ACOX1 (Q15067); located in peroxisome
   enzyme: acyl-CoA oxidase [Arabidopsis thaliana], encoded by ACX3 (At1g06290); cofactors: FAD; located in peroxisome
   enzyme: fatty acyl-CoA oxidase [Homo sapiens], encoded by ACOX1 (Q15067); cofactors: FAD; located in peroxisome
3. a (2E)-2-enoyl-CoA + H2O <=> a 2,3,4-saturated (3R)-3-hydroxyacyl-CoA (EC 4.2.1.119)
   enzyme: enoyl-CoA hydratase [Homo sapiens], encoded by HSD17B4 (P51659); located in peroxisome
   enzyme: D-3-hydroxyacyl-CoA hydro-lyase, gene not recorded
   enzyme: (R)-specific enoyl-CoA hydratase [Pseudomonas oleovorans], encoded by phaJ1 (Q8KY19)
   enzyme: D-specific enoyl-CoA hydratase [Candida albicans SC5314], encoded by FOX2 (A0A1D8PJ13); located in peroxisome
   enzyme: trans-2-enoyl-CoA hydratase 2 [Saccharomyces cerevisiae], encoded by FOX2 (YKR009C)
4. a 2,3,4-saturated (3R)-3-hydroxyacyl-CoA + NAD+ => a 2,3,4-saturated 3-oxoacyl-CoA + NADH + H+ (EC 1.1.1.M19)
   enzyme: 3R-hydroxyacyl-CoA dehydrogenase [Homo sapiens], encoded by HSD17B4 (P51659); located in peroxisome
   enzyme: 3-hydroxyacyl-CoA dehydrogenase [Saccharomyces cerevisiae], encoded by FOX2 (YKR009C)
5. a 2,3,4-saturated 3-oxoacyl-CoA + coenzyme A => a 2,3,4-saturated fatty acyl CoA + acetyl-CoA (EC 2.3.1.16)
   enzyme: 3-ketoacyl-CoA thiolase [Homo sapiens], encoded by SCP2 (P22307), ACAA1 (P09110); located in peroxisome
   enzyme: 3-ketoacyl-CoA thiolase [Homo sapiens], encoded by ACAA2 (P42765); located in mitochondrion
   enzyme: 3-oxoacyl CoA thiolase [Saccharomyces cerevisiae], encoded by POT1 (YIL160C)
   enzyme: β-ketoacyl-CoA thiolase [Pseudomonas putida], encoded by pcaF (Q51956)
   enzyme: acetyl-CoA C-acyltransferase [Escherichia coli], encoded by fadI (b2342); located in cytosol
   enzyme: 3-ketoacyl-CoA thiolase [Homo sapiens], encoded by HADHB (MSTP029); located in mitochondrion, mitochondrial envelope
   enzyme: 3-ketoacyl-CoA thiolase [Escherichia coli], encoded by fadA (b3845); inhibited by tris, iodoacetamide, N-ethylmaleimide; located in cytosol
   enzyme: acetyl-CoA C-acyltransferase [Pseudomonas putida], encoded by fadA (PP_2137)
   enzyme: 3-ketoacyl-CoA thiolase [Arabidopsis thaliana], encoded by PED1 (At2g33150)

Genes (33): ACSBG2, SLC27A2, LACS7, ACSL5, ACSBG1, ACSL1, fadD, ACSL3, ACSL6, ACSL4, fadK, FAA2, LACS6, POX1, Mlut_11700, ACX4, ACOX2, ACX2, ACOX1, ACX1, ACX3, HSD17B4, phaJ1, FOX2, SCP2, ACAA2, POT1, pcaF, fadI, ACAA1, HADHB, fadA, PED1

Pathway name: fatty acid β-oxidation VII (yeast peroxisome)

Identifier: PWY-7288
Synonyms: fatty acid β-oxidation VII (yeast peroxisome)
Pathway class: Fatty Acid Degradation
Linked pathways: a (2E)-2-enoyl-CoA -> oleate beta-oxidation (isomerase-dependent, yeast) -> oleate beta-oxidation (reductase-dependent, yeast)
Expected taxonomic range: Fungi
